A KEGG ortholog group

Name of this ortholog: centromere DNA-binding protein complex CBF3 subunit A
KEGG ortholog K11574
Symbol: CBF2, CBF3A, CTF14

Genes in model organisms
Saccharomyces cerevisiae (budding yeast): CBF2
